tryprostatin B 6-hydroxylase
Rhea reaction RHEA:35955

Enzyme classification: EC 1.14.14.118, tryprostatin B 6-hydroxylase
Equation: tryprostatin B + reduced [NADPH--hemoprotein reductase] + O2 = 6-hydroxytryprostatin B + oxidized [NADPH--hemoprotein reductase] + H2O + H(+)
Left side:
- tryprostatin B: CHEBI:72760; formula C21H25N3O2, charge 0; SMILES CC(C)=CCc1[nH]c2ccccc2c1C[C@@H]1NC(=O)[C@@H]2CCCN2C1=O
- reduced [NADPH--hemoprotein reductase]: GENERIC:11964; reactive part FMNH2 (CHEBI:57618)
- O2 [dioxygen]: CHEBI:15379; formula O2, charge 0; SMILES O=O
Right side:
- 6-hydroxytryprostatin B: CHEBI:72762; formula C21H25N3O3, charge 0; SMILES CC(C)=CCc1[nH]c2cc(O)ccc2c1C[C@@H]1NC(=O)[C@@H]2CCCN2C1=O
- oxidized [NADPH--hemoprotein reductase]: GENERIC:11965; reactive part FMN (CHEBI:58210)
- H2O [water]: CHEBI:15377; formula H2O, charge 0; SMILES O
- H(+) [hydron]: CHEBI:15378; formula H, charge 1; SMILES [H+]
Reaction SMILES (left to right): [H][C@@]12CCCN1C(=O)[C@H](CC1=C(CC=C(C)C)NC3=C1C=CC=C3)NC2=O.CC1=C(C)C=C2C(=C1)NC1=C(NC(=O)NC1=O)N2C[C@H](O)[C@H](O)[C@H](O)COP(=O)([O-])[O-].O=O>>[H][C@@]12CCCN1C(=O)[C@H](CC1=C(CC=C(C)C)NC3=C1C=CC(O)=C3)NC2=O.CC1=C(C)C=C2C(=C1)/N=C1/C(=O)[N-]C(=O)N=C1N2C[C@H](O)[C@H](O)[C@H](O)COP(=O)([O-])[O-].[H]O[H].[H+]
Status: approved, chemically balanced.
Cross-references: MetaCyc RXN-14413; KEGG R10321

Enzymes curated in Swiss-Prot (3 proteins, 3 organisms):
- Aspergillus fumigatus (Neosartorya fumigata): ftmC, Tryprostatin B 6-hydroxylase ftmC (B9WZX1; experimental; PMID:19226505)
- Aspergillus fumigatus (strain ATCC MYA-4609 / CBS 101355 / FGSC A1100 / Af293) (Neosartorya fumigata): ftmC, Tryprostatin B 6-hydroxylase ftmC (Q4WAW5; experimental; PMID:19226505, PMID:24121553)
- Aspergillus fischeri (strain ATCC 1020 / DSM 3700 / CBS 544.65 / FGSC A1164 / JCM 1740 / NRRL 181 / WB 181) (Neosartorya fischeri): ftmC, Tryprostatin B 6-hydroxylase ftmC (A1DA60; by similarity)

Literature: PMID:19226505
